One subsystem of Published model iCR744, a genome-scale metabolic model of an organism that the file does not name: 2 reactions and 3 genes.
The model file names no subsystems; reactions are grouped by the subsystem or pathway that their identifiers have in BiGG, VMH, KEGG or MetaCyc, so a group may be only a fragment of its pathway.

- atp + coa + ppa -> amp + ppcoa + ppi in the cytoplasm. acetyl-CoA synthase (propionate) (EC 6.2.1.17), encoded by Rfer_0388.
- atp + hco3 + ppcoa -> adp + h + mmcoa-S + pi in the cytoplasm. Propionyl-CoA carboxylase (EC 6.4.1.3), encoded by Rfer_2803 or Rfer_3832.

Genes: Rfer_0388, Rfer_2803, Rfer_3832

Subsystem: Propanoate metabolism